A biochemical reaction

[Equation]
(+)-Piperitol + [Reduced NADPH---hemoprotein reductase] + Oxygen <=> Sesamin + [Oxidized NADPH---hemoprotein reductase] + 2 H2O

[Compounds]
- H2O (C00001, H2O)
- Oxygen (C00007, O2)
- [Reduced NADPH---hemoprotein reductase] (C03024)
- [Oxidized NADPH---hemoprotein reductase] (C03161)
- Sesamin (C10882, C20H18O6)
- (+)-Piperitol (C21954, C20H20O6)

[Substrate-product pairs]
- Sesamin / (+)-Piperitol (RC00925)

This reaction is (+)-piperitol,[reduced NADPH-hemoprotein reductase]:oxygen oxidoreductase (cyclizing).
KEGG reaction R12154

[Enzymes]
- (+)-piperitol/(+)-sesamin synthase (EC 1.14.19.74)

[Orthologs]
- (+)-piperitol/(+)-sesamin synthase (CYP81Q, K22995)
